Organism: Brucella canis (strain ATCC 23365 / NCTC 10854 / RM-666)

Sub-pathway: glycine from L-serine
Step 1 of 1: Serine hydroxymethyltransferase, gene glyA (BCAN_A0778), UniProt A9MAE5, EC 2.1.2.1
  (6R)-5,10-methylene-5,6,7,8-tetrahydrofolate + glycine + H2O = (6S)-5,6,7,8-tetrahydrofolate + L-serine [RHEA:15481]
  Cofactors: pyridoxal 5'-phosphate
  Location: Cytoplasm
  Function: Catalyzes the reversible interconversion of serine and glycine with tetrahydrofolate (THF) serving as the one-carbon carrier. This reaction serves as the major source of one-carbon groups required for the biosynthesis of purines, thymidylate, methionine, and other important biomolecules. Also exhibits THF-independent aldolase activity toward beta-hydroxyamino acids, producing glycine and aldehydes, via a retro-aldol mechanism.
  Evidence for the pathway: by sequence model

Pathway: glycine biosynthesis (amino-acid biosynthesis) in Brucella canis (strain ATCC 23365 / NCTC 10854 / RM-666).
